MNXR204816: reaction in the MetaNetX namespace

Reaction: ATP + Hexaglutamyl folate + L-glutamate = ADP + Heptaglutamyl folate (THF) + phosphate
Not balanced or not checked.

The same reaction in each source database:
- VMH FPGS3: ATP + L-glutamate + hexaglutamyl folate  (THF) => h + ADP + hydrogenphosphate + heptaglutamyl folate (THF)
- VMH FPGS3m: L-glutamate + hexaglutamyl folate  (THF) + ATP => h + heptaglutamyl folate (THF) + ADP + hydrogenphosphate
